Organism: Homo sapiens
Source: CORUM
Purification: affinity chromatography technology; chromatography technology
Reference: PMID 12920132

Subunits (6):
- HDAC1 (histone deacetylase 1): Histone deacetylase 1
- HDAC2 (histone deacetylase 2): Histone deacetylase 2
- MBD3 (methyl-CpG binding domain protein 3): Methyl-CpG-binding domain protein 3
- MTA1 (metastasis associated 1): Metastasis-associated protein MTA1
- RBBP4 (RB binding protein 4, chromatin remodeling factor): Histone-binding protein RBBP4
- RBBP7 (RB binding protein 7, chromatin remodeling factor): Histone-binding protein RBBP7

Complex: MTA1 complex
Several other subunits of the complex were found in the analysis, which have not been further characterized: p68, p66 and three so-called MTA1-associated proteins.
Functions: nucleus; DNA topological change; protein deacetylation; hormone-mediated signaling pathway; negative regulation of DNA-templated transcription; chromosome organization
Disease: MTA1 is involved in metastasis or cancer formation.
